EC 1.14.13.127: 3-(3-hydroxy-phenyl)propanoic acid hydroxylase

Class: Oxidoreductases (EC 1.-.-.-) > Acting on paired donors, with incorporation or reduction of molecular oxygen. The oxygen incorporated need not be derived from O2 (EC 1.14.-.-) > With NADH or NADPH as one donor, and incorporation of one atom of oxygen (EC 1.14.13.-)
Reaction catalysed:
- 3-(3-hydroxyphenyl)propanoate + NADH + O2 + H(+) = 3-(2,3-dihydroxyphenyl)propanoate + NAD(+) + H2O
- (2E)-3-(3-hydroxyphenyl)prop-2-enoate + NADH + O2 + H(+) = (2E)-3-(2,3-dihydroxyphenyl)prop-2-enoate + NAD(+) + H2O
Rhea reactions: 3-(3-hydroxyphenyl)propanoate + NADH + O2 + H(+) = 3-(2,3-dihydroxyphenyl)propanoate + NAD(+) + H2O (RHEA:24785); (2E)-3-(3-hydroxyphenyl)prop-2-enoate + NADH + O2 + H(+) = (2E)-3-(2,3-dihydroxyphenyl)prop-2-enoate + NAD(+) + H2O (RHEA:27846)
Comments:
- This enzyme participates in a meta-cleavage pathway employed by the bacterium Escherichia coli for the degradation of various phenylpropanoid compounds.
- Formerly EC 1.14.13.n3.
Cofactors recorded on its proteins: FAD (31)
Pathways recorded on its proteins:
- Aromatic compound metabolism; 3-phenylpropanoate degradation (31)

Swiss-Prot proteins (31 in 30 organisms):
- Burkholderia cenocepacia (strain HI2424): mhpA (A0KE38)
- Burkholderia orbicola (strain AU 1054): mhpA (Q1BGA7)
- Burkholderia vietnamiensis (strain G4 / LMG 22486) (Burkholderia cepacia (strain R1808)): mhpA1 (A4JPY1), mhpA2 (A4JQH4)
- Comamonas testosteroni (Pseudomonas testosteroni): mhpA (Q9S158)
- Cupriavidus pinatubonensis (strain JMP 134 / LMG 1197) (Cupriavidus necator (strain JMP 134)): mhpA (Q476N1)
- Escherichia coli (strain 55989 / EAEC): mhpA (B7L503)
- Escherichia coli (strain K12 / DH10B): mhpA (B1XBJ4)
- Escherichia coli (strain K12): mhpA (P77397)
- Escherichia coli (strain SE11): mhpA (B6HZX3)
- Escherichia coli (strain SMS-3-5 / SECEC): mhpA (B1LIN2)
- Escherichia coli O139:H28 (strain E24377A / ETEC): mhpA (A7ZI94)
- Escherichia coli O157:H7: mhpA (Q8X680)
- Escherichia coli O157:H7 (strain EC4115 / EHEC): mhpA (B5Z2Q2)
- Escherichia coli O17:K52:H18 (strain UMN026 / ExPEC): mhpA (B7N8Q4)
- Escherichia coli O7:K1 (strain IAI39 / ExPEC): mhpA (B7NK08)
- Escherichia coli O8 (strain IAI1): mhpA (B7M2Z5)
- Escherichia coli O81 (strain ED1a): mhpA (B7MPB4)
- Escherichia coli O9:H4 (strain HS): mhpA (A7ZWZ4)
- Klebsiella pneumoniae subsp. pneumoniae (strain ATCC 700721 / MGH 78578): mhpA (A6TAC9)
- Klebsiella variicola (strain 342) (Klebsiella pneumoniae): mhpA (B5XQI9)
- Mycobacterium avium (strain 104): mhpA (A0QB57)
- Mycobacterium sp. (strain JLS): mhpA (A3Q339)
- Mycobacterium sp. (strain KMS): mhpA (A1UJP4)
- Mycobacterium sp. (strain MCS): mhpA (Q1B5E2)
- Mycolicibacterium gilvum (strain PYR-GCK) (Mycobacterium gilvum (strain PYR-GCK)): mhpA (A4T8B6)
- Mycolicibacterium paratuberculosis (strain ATCC BAA-968 / K-10) (Mycobacterium paratuberculosis): mhpA (Q742Z1)
- Mycolicibacterium smegmatis (strain ATCC 700084 / mc(2)155) (Mycobacterium smegmatis): mhpA (A0R1T4)
- Mycolicibacterium vanbaalenii (strain DSM 7251 / JCM 13017 / BCRC 16820 / KCTC 9966 / NRRL B-24157 / PYR-1) (Mycobacterium vanbaalenii): mhpA (A1TCX2)
- Paraburkholderia xenovorans (strain LB400): mhpA (Q13QI0)
- Shigella sonnei (strain Ss046): mhpA (Q3Z585)
